The Cyclic Peptide-Polymer Conjugate (CPPC) Family (TC 1.D.92)
============================================================

Transporter Classification Database family. Class 1: Channels/Pores; subclass 1.D: Non-Ribosomally Synthesized Channels.

The Cyclic Peptide-Polymer Conjugate (CPPC) Family Cyclic peptides (CPs) form artificial ion channels in lipid membranes. The design and synthesis of cyclic peptide-polymer conjugates (CPPCs) that can self-assemble within lipid bilayers into nanotubes mimicks naturally occurring membrane channels and pores. The pH-sensitive dye, carboxyfluorescein, can be encapsulated within the water pool of vesicles and used as an indicator of proton transport via these CPPCs (Binfield et al. 2018). The pH-sensitive dye, carboxyfluorescein, can be encapsulated within the water pool of the giant unilamellar vesicles and used as an indicator of proton transport.